# Tssk4 (testis-specific serine kinase 4)

Organism: Mus musculus
Source: PhosphoSitePlus regulatory sites

Modified sites with a known effect (1):
- T197 phosphorylation: SLSHLSQtYCGSFAY | domain Pkinase | function: enzymatic activity, induced | PMID 23054012

Protein type: EC 2.7.11.1; KINASE; Kinase, protein; Protein kinase, CAMK; Protein kinase, Ser/Thr (non-receptor)
UniProt: Q9D411
